Organism: Candida albicans (strain WO-1) (Yeast)

Member: Ubiquitin-activating enzyme E1 1, gene UBA1, UniProt P52495, EC 6.2.1.45
  ATP + ubiquitin + [E1 ubiquitin-activating enzyme]-L-cysteine = AMP + diphosphate + S-ubiquitinyl-[E1 ubiquitin-activating enzyme]-L-cysteine.
  Location: Cytoplasm. Nucleus
  Evidence for the pathway: by similarity

Pathway: protein ubiquitination (protein modification) in Candida albicans (strain WO-1) (Yeast).
